response regulator GacA (gacA, PA2586)

Organism: Pseudomonas aeruginosa PAO1
Location: Cytoplasmic
General function: regulation of transcription, DNA-templated, phosphorelay signal transduction system, positive regulation of single-species biofilm formation on inanimate substrate
Specific function: DNA binding, sequence-specific DNA binding transcription factor activity, phosphorelay response regulator activity

Gene Ontology:
Function: DNA binding; sequence-specific DNA binding transcription factor activity; phosphorelay response regulator activity
Process: regulation of transcription, DNA-templated; phosphorelay signal transduction system; positive regulation of single-species biofilm formation on inanimate substrate